Integrated model of 17B‐estradiol (E2)–estrogen receptor (ER)‐mediated signaling
Molecular mechanism of estrogen–estrogen receptor signaling. Pelin Yaşar, et al. Reprod Med Biol. 2017 Jan;16(1):4-20. PMC5715874, F5

Integrated model of 17β‐estradiol (E2)–estrogen receptor (ER)‐mediated signaling. In the membrane‐initiated signaling, the E2‐bound and palmitoylated (green) ER interacts with a G protein (GP) that results in the activation of kinases, which in turn phosphorylate substrates, including membrane‐based ion channels and secondary messenger systems, leading to rapid cellular responses. The activated kinases also phosphorylate the protein components of the nuclear E2 signaling, including ERs, co‐regulatory proteins, transcription factors (TFs), and chromatin proteins, that result in alterations in responsive gene expression. In the mitochondria, E2‐ER alters the mitochondrial functions by mediating gene expression through a direct interaction with the mtDNA, as well as increasing manganese superoxide dismutase. The mitochondrial functions also are modulated by the nuclear E2‐ERs through the expression of genes, whose protein products are involved in mitochondrial functions. In the nuclear signaling, the ER mediates E2 action with two distinct modes: estrogen response element (ERE)‐dependent and ERE‐independent pathways. The ERE‐dependent signaling route involves the interactions of E2–ER with EREs on DNA and the subsequent regulation of gene expression. The ERE‐independent signaling pathway entails the modulation of responsive gene expression by a direct or indirect, through co‐regulatory proteins (CRs), interaction of E2–ER with transcription factors that are bound to their cognate responsive elements on DNA
